Pathway: xylan degradation
Organism: Verticillium dahliae (strain VdLs.17 / ATCC MYA-4575 / FGSC 10137) (Verticillium wilt)

Class: Glycan degradation

Member: Ethylene-inducing xylanase 1, gene EIX1, UniProt G2X4G0, EC 3.2.1.8
  Endohydrolysis of (1->4)-beta-D-xylosidic linkages in xylans. PMID:34618145
  Location: Secreted. Host nucleus. Host cell membrane; Peripheral membrane protein
  Evidence for the pathway: experimental (PMID:34618145)
Member: Ethylene-inducing xylanase 2, gene EIX2, UniProt G2X0L1, EC 3.2.1.8
  Endohydrolysis of (1->4)-beta-D-xylosidic linkages in xylans. PMID:18720841
  Location: Secreted
  Evidence for the pathway: by sequence model
Member: Ethylene-inducing xylanase 3, gene EIX3, UniProt G2X8M4, EC 3.2.1.8
  Endohydrolysis of (1->4)-beta-D-xylosidic linkages in xylans.
  Evidence for the pathway: by sequence model
Member: Ethylene-inducing xylanase 4, gene EIX4, UniProt G2X5X8, EC 3.2.1.8
  Endohydrolysis of (1->4)-beta-D-xylosidic linkages in xylans.
  Function: Endo-1,4-beta-xylanase involved in the hydrolysis of xylan, a major structural heterogeneous polysaccharide found in plant biomass representing the second most abundant polysaccharide in the biosphere, after cellulose (By similarity). May act as an elicitor of plant defense responses in certain plants but does not exhibit any cell death when transiently expressed in N.benthamiana (PubMed:33205907).
  Evidence for the pathway: by sequence model
Member: Ethylene-inducing xylanase 5, gene EIX5, UniProt G2X4G1, EC 3.2.1.8
  Endohydrolysis of (1->4)-beta-D-xylosidic linkages in xylans.
  Function: Endo-1,4-beta-xylanase involved in the hydrolysis of xylan, a major structural heterogeneous polysaccharide found in plant biomass representing the second most abundant polysaccharide in the biosphere, after cellulose (By similarity). May act as an elicitor of plant defense responses in certain plants but does not exhibit any cell death when transiently expressed in N.benthamiana (PubMed:33205907).
  Evidence for the pathway: by sequence model
